Organism: Homo sapiens

Steps in order:

(1) Binding
Inputs: calcium ion + calmodulin (IMR_0000457)
Outputs: calcium:calmodulin
Location: cytosol
Where:
  calcium ion = calcium(II)
  calcium:calmodulin = complex of calcium ion, calmodulin (IMR_0000457)
PMID: 9794241
Follows, from another pathway: Phospholipase C gamma signaling ( CD4 T cell receptor signaling )
Leads to: step 2

(2) Binding
Inputs: calcium:calmodulin + calcineurin
Outputs: calcium:calmodulin:calcineurin
Location: cytosol
Where:
  calcineurin = complex of calcineurin A subunit, calcineurin B subunit
  calcineurin A subunit: any of PPP3CA, PPP3CB, PPP3CC
  calcineurin B subunit: any of PPP3R1
  calcium:calmodulin:calcineurin = complex of calcineurin, calcium:calmodulin
PMID: 9794241

Participating genes (5): IMR_0000457, PPP3CA, PPP3CB, PPP3CC, PPP3R1

Pathway: Calcineurin activation signaling ( CD4 T cell receptor signaling )
INOH (Pathway Commons 12) MI0021929

PMID: 9794241